dodecylbenzenesulfonic acid
Mytilus galloprovincialis, Comparative Toxicogenomics Database, MeSH C001114

Dodecylbenzenesulfonic acid results in decreased activity of protein:
- CAT (PMID 20045192)

Dodecylbenzenesulfonic acid results in increased activity of protein:
- GPX1 (PMID 20045192)
